Organism: Homo sapiens
Source: HGNC, mainclass

Members (55):
2, A4GALT, ABCB6, ABCC1, ABCC4, ABCG2, ABO, ACHE, ACKR1, AQP1, AQP3, ART4, ATP11C, B3GALNT1, B4GALNT2, BCAM, BSG, C4A, C4B, CD151, CD36, CD44, CD55, CD59, CD99, CR1, EMP3, ERMAP, FUT1, FUT2, FUT3, GBGT1, GCNT2, GYPA, GYPB, GYPC, GYPE, ICAM4, KEL, MAL, PIEZO1, PIGG, PIGZ, PRNP, RHAG, RHCE, RHD, SEMA7A, SLC14A1, SLC29A1
SLC44A2, SLC4A1, SMIM1, XG, XK

Category: Blood group antigens